Fatty acid biosynthesis: steps and enzymes across species (part 2 of 2)

Class: Lipid metabolism. Curated in 777 organisms.

- Acyl carrier protein 2, chloroplastic, 3 proteins
- Enoyl-[acyl-carrier-protein] reductase [NADH] (EC 1.3.1.9, 1.3.1.44), 3 proteins: a 2,3-saturated acyl-[ACP] + NAD(+) = a (2E)-enoyl-[ACP] + NADH + H(+); a 2,3-saturated acyl-CoA + NAD(+) = a (2E)-enoyl-CoA + NADH + H(+)
- Acyl carrier protein, mitochondrial, 3 proteins
- Probable acyltransferase FabY (EC 2.3.1.-), 3 proteins
- Carbonyl reductase family member 4 (EC 1.-.-.-, 1.1.1.-), 3 proteins
- Very-long-chain (3R)-3-hydroxyacyl-CoA dehydratase (EC 4.2.1.134), 3 proteins: a very-long-chain (3R)-3-hydroxyacyl-CoA = a very-long-chain (2E)-enoyl-CoA + H2O; (3R)-hydroxyhexadecanoyl-CoA = (2E)-hexadecenoyl-CoA + H2O
- Long-chain-fatty-acid--CoA ligase FadD15 (EC 6.2.1.3), 3 proteins: a long-chain fatty acid + ATP + CoA = a long-chain fatty acyl-CoA + AMP + diphosphate
- Medium/long-chain-fatty-acid--CoA ligase FadD17 (EC 6.2.1.2, 6.2.1.3), 3 proteins: a medium-chain fatty acid + ATP + CoA = a medium-chain fatty acyl-CoA + AMP + diphosphate; a long-chain fatty acid + ATP + CoA = a long-chain fatty acyl-CoA + AMP + diphosphate
- Long-chain-fatty-acid--AMP ligase FadD23 (EC 6.2.1.57), 3 proteins: holo-[(hydroxy)phthioceranic acid synthase] + hexadecanoate + ATP = hexadecanoyl-[(hydroxy)phthioceranic acid synthase] + AMP + diphosphate; holo-[(hydroxy)phthioceranic acid synthase] + octadecanoate + ATP = octadecanoyl-[(hydroxy)phthioceranic acid synthase] + AMP + diphosphate
- 4-hydroxyphenylalkanoate adenylyltransferase (EC 6.2.1.51), 3 proteins: 17-(4-hydroxyphenyl)heptadecanoate + holo-[(phenol)carboxyphthiodiolenone synthase] + ATP = 17-(4-hydroxyphenyl)heptadecanoyl-[(phenol)carboxyphthiodiolenone synthase] + AMP + diphosphate; 19-(4-hydroxyphenyl)nonadecanoate + holo-[(phenol)carboxyphthiodiolenone synthase] + ATP = 19-(4-hydroxyphenyl)nonadecanoyl-[(phenol)carboxyphthiodiolenone synthase] + AMP + diphosphate
- Methyl-branched alkylpyrone synthesis polyketide synthase-like Pks11 (EC 2.3.1.-), 3 proteins
- Alpha-pyrone synthesis polyketide synthase-like Pks18 (EC 2.3.1.-), 3 proteins
- Biotin-dependent acyl-coenzyme A carboxylase alpha3 subunit (EC 6.3.4.14), 2 proteins: N(6)-biotinyl-L-lysyl-[protein] + hydrogencarbonate + ATP = N(6)-carboxybiotinyl-L-lysyl-[protein] + ADP + phosphate + H(+)
- Mycocerosic acid synthase-like polyketide synthase (EC 2.3.1.-), 2 proteins
- Phenolphthiocerol synthesis polyketide synthase type I Pks15/1 (EC 2.3.1.41), 2 proteins: a fatty acyl-[ACP] + malonyl-[ACP] + H(+) = a 3-oxoacyl-[ACP] + holo-[ACP] + CO2
- Malonyl-CoA-acyl carrier protein transacylase, mitochondrial (EC 2.3.1.39), 2 proteins: holo-[ACP] + malonyl-CoA = malonyl-[ACP] + CoA
- Enoyl-[acyl-carrier-protein] reductase [NADH], chloroplastic (EC 1.3.1.9), 2 proteins: a 2,3-saturated acyl-[ACP] + NAD(+) = a (2E)-enoyl-[ACP] + NADH + H(+)
- Acyl carrier protein 3, chloroplastic, 2 proteins
- 3-oxoacyl-[acyl-carrier-protein] reductase, chloroplastic (EC 1.1.1.100), 2 proteins: a (3R)-hydroxyacyl-[ACP] + NADP(+) = a 3-oxoacyl-[ACP] + NADPH + H(+)
- Acyl carrier protein 1, 2 proteins
- Acyl carrier protein 2, 2 proteins
- Beta-ketoacyl-[acyl-carrier-protein] synthase III, chloroplastic (EC 2.3.1.180), 2 proteins: malonyl-[ACP] + acetyl-CoA + H(+) = 3-oxobutanoyl-[ACP] + CO2 + CoA
- Malonyl CoA-acyl carrier protein transacylase, mitochondrial (EC 2.3.1.39), 2 proteins: holo-[ACP] + malonyl-CoA = malonyl-[ACP] + CoA
- Cyclopropane-fatty-acyl-phospholipid synthase (EC 2.1.1.79), 2 proteins: a 1-acyl-2-(9Z)-enoyl-sn-glycero-3-phospholipid + S-adenosyl-L-methionine = a 1-acyl-2-(9-cyclopronane)-acyl-sn-glycero-3-phospholipid + S-adenosyl-L-homocysteine + H(+)
- Enoyl-[acyl-carrier-protein] reductase [NADPH] FabI (EC 1.3.1.39), 2 proteins: a 2,3-saturated acyl-[ACP] + NADP(+) = a (2E)-enoyl-[ACP] + NADPH + H(+)
- Trans-2-decenoyl-[acyl-carrier-protein] isomerase (EC 5.3.3.14), 2 proteins: (2E)-decenoyl-[ACP] = (3Z)-decenoyl-[ACP]
- Very-long-chain 3-oxoacyl-CoA reductase-A (EC 1.1.1.330, 1.1.1.62), 2 proteins: a very-long-chain (3R)-3-hydroxyacyl-CoA + NADP(+) = a very-long-chain 3-oxoacyl-CoA + NADPH + H(+); 17beta-estradiol + NAD(+) = estrone + NADH + H(+); 17beta-estradiol + NADP(+) = estrone + NADPH + H(+)
- Very-long-chain 3-oxoacyl-CoA reductase-B (EC 1.1.1.330, 1.1.1.62), 2 proteins: a very-long-chain (3R)-3-hydroxyacyl-CoA + NADP(+) = a very-long-chain 3-oxoacyl-CoA + NADPH + H(+); 17beta-estradiol + NAD(+) = estrone + NADH + H(+); 17beta-estradiol + NADP(+) = estrone + NADPH + H(+)
- Fatty acid elongase 1 (EC 2.3.1.-), 2 proteins: an acyl-CoA + malonyl-CoA + H(+) = a 3-oxoacyl-CoA + CO2 + CoA
- Fatty acid elongase 2 (EC 2.3.1.-), 2 proteins: an acyl-CoA + malonyl-CoA + H(+) = a 3-oxoacyl-CoA + CO2 + CoA
- Fatty acid elongase 3 (EC 2.3.1.-), 2 proteins: an acyl-CoA + malonyl-CoA + H(+) = a 3-oxoacyl-CoA + CO2 + CoA
- Long-chain-fatty-acid--CoA ligase FadD13 (EC 6.2.1.3), 2 proteins: a long-chain fatty acid + ATP + CoA = a long-chain fatty acyl-CoA + AMP + diphosphate; hexacosanoate + ATP + CoA = hexacosanoyl-CoA + AMP + diphosphate; tetracosanoate + ATP + CoA = tetracosanoyl-CoA + AMP + diphosphate; hexadecanoate + ATP + CoA = hexadecanoyl-CoA + AMP + diphosphate; dodecanoate + ATP + CoA = dodecanoyl-CoA + AMP + diphosphate
- Very long chain fatty acid elongase 1 (EC 2.3.1.199), 2 proteins: a very-long-chain acyl-CoA + malonyl-CoA + H(+) = a very-long-chain 3-oxoacyl-CoA + CO2 + CoA; eicosanoyl-CoA + malonyl-CoA + H(+) = 3-oxodocosanoyl-CoA + CO2 + CoA; (11Z)-eicosenoyl-CoA + malonyl-CoA + H(+) = 3-oxo-(13Z)-docosenoyl-CoA + CO2 + CoA; docosanoyl-CoA + malonyl-CoA + H(+) = 3-oxotetracosanoyl-CoA + CO2 + CoA; (13Z)-docosenoyl-CoA + malonyl-CoA + H(+) = 3-oxo-(15Z)-tetracosenoyl-CoA + CO2 + CoA; tetracosanoyl-CoA + malonyl-CoA + H(+) = 3-oxohexacosanoyl-CoA + CO2 + CoA; hexacosanoyl-CoA + malonyl-CoA + H(+) = 3-oxooctacosanyol-CoA + CO2 + CoA; octadecanoyl-CoA + malonyl-CoA + H(+) = 3-oxoeicosanoyl-CoA + CO2 + CoA
- Beta-ketoacyl-[acyl-carrier-protein] synthase III 1 (EC 2.3.1.180, 2.3.1.300), 2 proteins: (2S)-2-methylbutanoyl-CoA + malonyl-[ACP] + H(+) = (4S)-4-methyl-3-oxohexanoyl-[ACP] + CO2 + CoA; 2-methylpropanoyl-CoA + malonyl-[ACP] + H(+) = 4-methyl-3-oxopentanoyl-[ACP] + CO2 + CoA; 3-methylbutanoyl-CoA + malonyl-[ACP] + H(+) = 5-methyl-3-oxohexanoyl-[ACP] + CO2 + CoA; malonyl-[ACP] + acetyl-CoA + H(+) = 3-oxobutanoyl-[ACP] + CO2 + CoA; propanoyl-CoA + malonyl-[ACP] + H(+) = 3-oxopentanoyl-[ACP] + CO2 + CoA; butanoyl-CoA + malonyl-[ACP] + H(+) = 3-oxohexanoyl-[ACP] + CO2 + CoA; pentanoyl-CoA + malonyl-[ACP] + H(+) = 3-oxoheptanoyl-[ACP] + CO2 + CoA; hexanoyl-CoA + malonyl-[ACP] + H(+) = 3-oxooctanoyl-[ACP] + CO2 + CoA; heptanoyl-CoA + malonyl-[ACP] + H(+) = 3-oxononanoyl-[ACP] + CO2 + CoA; octanoyl-CoA + malonyl-[ACP] + H(+) = 3-oxodecanoyl-[ACP] + CO2 + CoA
- Beta-ketoacyl-[acyl-carrier-protein] synthase III 2 (EC 2.3.1.180, 2.3.1.300), 2 proteins: 3-methylbutanoyl-CoA + malonyl-[ACP] + H(+) = 5-methyl-3-oxohexanoyl-[ACP] + CO2 + CoA; 2-methylpropanoyl-CoA + malonyl-[ACP] + H(+) = 4-methyl-3-oxopentanoyl-[ACP] + CO2 + CoA; (2S)-2-methylbutanoyl-CoA + malonyl-[ACP] + H(+) = (4S)-4-methyl-3-oxohexanoyl-[ACP] + CO2 + CoA; malonyl-[ACP] + acetyl-CoA + H(+) = 3-oxobutanoyl-[ACP] + CO2 + CoA; propanoyl-CoA + malonyl-[ACP] + H(+) = 3-oxopentanoyl-[ACP] + CO2 + CoA; butanoyl-CoA + malonyl-[ACP] + H(+) = 3-oxohexanoyl-[ACP] + CO2 + CoA; pentanoyl-CoA + malonyl-[ACP] + H(+) = 3-oxoheptanoyl-[ACP] + CO2 + CoA; hexanoyl-CoA + malonyl-[ACP] + H(+) = 3-oxooctanoyl-[ACP] + CO2 + CoA; heptanoyl-CoA + malonyl-[ACP] + H(+) = 3-oxononanoyl-[ACP] + CO2 + CoA
- Mycolipanoate synthase (EC 2.3.1.252), 1 protein: holo-[mycolipanoate synthase] + a long-chain fatty acyl-CoA + 3 (S)-methylmalonyl-CoA + 6 NADPH + 9 H(+) = long-chain mycolipanoyl-[mycolipanoate synthase] + 3 CO2 + 6 NADP(+) + 4 CoA + 3 H2O
- Putative inactive phenolphthiocerol synthesis polyketide synthase type I Pks1, 1 protein
- Phenolphthiocerol/phthiocerol polyketide synthase subunit D (EC 2.3.1.292), 1 protein: icosanoyl-[(phenol)carboxyphthiodiolenone synthase] + 2 (S)-methylmalonyl-CoA + 3 malonyl-CoA + 5 NADPH + 10 H(+) = C32-carboxyphthiodiolenone-[(phenol)carboxyphthiodiolenone synthase] + 5 CO2 + 5 NADP(+) + 5 CoA + 2 H2O; docosanoyl-[(phenol)carboxyphthiodiolenone synthase] + 2 (S)-methylmalonyl-CoA + 3 malonyl-CoA + 5 NADPH + 10 H(+) = C34-carboxyphthiodiolenone-[(phenol)carboxyphthiodiolenone synthase] + 5 CO2 + 5 NADP(+) + 5 CoA + 2 H2O; 17-(4-hydroxyphenyl)heptadecanoyl-[(phenol)carboxyphthiodiolenone synthase] + 2 (S)-methylmalonyl-CoA + 3 malonyl-CoA + 5 NADPH + 10 H(+) = C35-(phenol)carboxyphthiodiolenone-[(phenol)carboxyphthiodiolenone synthase] + 5 CO2 + 5 NADP(+) + 5 CoA + 2 H2O; 19-(4-hydroxyphenyl)nonadecanoyl-[(phenol)carboxyphthiodiolenone synthase] + 2 (S)-methylmalonyl-CoA + 3 malonyl-CoA + 5 NADPH + 10 H(+) = C37-(phenol)carboxyphthiodiolenone-[(phenol)carboxyphthiodiolenone synthase] + 5 CO2 + 5 NADP(+) + 5 CoA + 2 H2O
- Tuberculostearic acid methyltransferase UfaA1 (EC 2.1.1.-), 1 protein
- Peroxisomal succinyl-coenzyme A thioesterase (EC 3.1.2.3, 3.1.2.2), 1 protein: succinyl-CoA + H2O = succinate + CoA + H(+); glutaryl-CoA + H2O = glutarate + CoA + H(+); hexadecanoyl-CoA + H2O = hexadecanoate + CoA + H(+); (9Z)-octadecenoyl-CoA + H2O = (9Z)-octadecenoate + CoA + H(+); (9Z,12Z)-octadecadienoyl-CoA + H2O = (9Z,12Z)-octadecadienoate + CoA + H(+); (5Z,8Z,11Z,14Z)-eicosatetraenoyl-CoA + H2O = (5Z,8Z,11Z,14Z)-eicosatetraenoate + CoA + H(+); decanoyl-CoA + H2O = decanoate + CoA + H(+); dodecanoyl-CoA + H2O = dodecanoate + CoA + H(+); tetradecanoyl-CoA + H2O = tetradecanoate + CoA + H(+); octadecanoyl-CoA + H2O = octadecanoate + CoA + H(+); eicosanoyl-CoA + H2O = eicosanoate + CoA + H(+)
- 3-oxoacyl-[acyl-carrier-protein] reductase 5, chloroplastic (EC 1.1.1.100), 1 protein: a (3R)-hydroxyacyl-[ACP] + NADP(+) = a 3-oxoacyl-[ACP] + NADPH + H(+)
- 3-oxoacyl-[acyl-carrier-protein] reductase 2, chloroplastic (EC 1.1.1.100), 1 protein: a (3R)-hydroxyacyl-[ACP] + NADP(+) = a 3-oxoacyl-[ACP] + NADPH + H(+)
- 3-oxoacyl-[acyl-carrier-protein] reductase 3, chloroplastic (EC 1.1.1.100), 1 protein: a (3R)-hydroxyacyl-[ACP] + NADP(+) = a 3-oxoacyl-[ACP] + NADPH + H(+)
- 3-oxoacyl-[acyl-carrier-protein] reductase 4 (EC 1.1.1.100), 1 protein: a (3R)-hydroxyacyl-[ACP] + NADP(+) = a 3-oxoacyl-[ACP] + NADPH + H(+)
- 3-oxoacyl-[acyl-carrier-protein] reductase 1, chloroplastic (EC 1.1.1.100), 1 protein: a (3R)-hydroxyacyl-[ACP] + NADP(+) = a 3-oxoacyl-[ACP] + NADPH + H(+)
- Acyl carrier protein 4, chloroplastic, 1 protein
- Beta-ketodecanoyl-[acyl-carrier-protein] synthase (EC 2.3.1.207), 1 protein: octanoyl-CoA + malonyl-[ACP] + H(+) = 3-oxodecanoyl-[ACP] + CO2 + CoA
- Beta-ketoacyl-[acyl-carrier-protein] synthase FabY (EC 2.3.1.180), 1 protein: malonyl-[ACP] + acetyl-CoA + H(+) = 3-oxobutanoyl-[ACP] + CO2 + CoA
- Acyl carrier protein 3, 1 protein
- Biotin carboxyl carrier protein of acetyl-CoA carboxylase 1, chloroplastic, 1 protein
- Biotin carboxyl carrier protein of acetyl-CoA carboxylase 2, chloroplastic, 1 protein
- 3-ketoacyl-CoA synthase 6 (EC 2.3.1.199), 1 protein: a very-long-chain acyl-CoA + malonyl-CoA + H(+) = a very-long-chain 3-oxoacyl-CoA + CO2 + CoA
- 3-ketoacyl-CoA synthase 18 (EC 2.3.1.199), 1 protein: a very-long-chain acyl-CoA + malonyl-CoA + H(+) = a very-long-chain 3-oxoacyl-CoA + CO2 + CoA
- 3-ketoacyl-CoA synthase 10 (EC 2.3.1.199), 1 protein: a very-long-chain acyl-CoA + malonyl-CoA + H(+) = a very-long-chain 3-oxoacyl-CoA + CO2 + CoA
- 3-ketoacyl-CoA synthase 13 (EC 2.3.1.199), 1 protein: a very-long-chain acyl-CoA + malonyl-CoA + H(+) = a very-long-chain 3-oxoacyl-CoA + CO2 + CoA
- Very-long-chain 3-oxoacyl-CoA reductase 1 (EC 1.1.1.330), 1 protein: a very-long-chain (3R)-3-hydroxyacyl-CoA + NADP(+) = a very-long-chain 3-oxoacyl-CoA + NADPH + H(+)
- 3-ketoacyl-CoA synthase 1 (EC 2.3.1.199), 1 protein: a very-long-chain acyl-CoA + malonyl-CoA + H(+) = a very-long-chain 3-oxoacyl-CoA + CO2 + CoA
- 3-ketoacyl-CoA synthase 11 (EC 2.3.1.199), 1 protein: a very-long-chain acyl-CoA + malonyl-CoA + H(+) = a very-long-chain 3-oxoacyl-CoA + CO2 + CoA
- 3-ketoacyl-CoA synthase 12 (EC 2.3.1.199), 1 protein: a very-long-chain acyl-CoA + malonyl-CoA + H(+) = a very-long-chain 3-oxoacyl-CoA + CO2 + CoA
- Probable 3-ketoacyl-CoA synthase 14 (EC 2.3.1.199), 1 protein: a very-long-chain acyl-CoA + malonyl-CoA + H(+) = a very-long-chain 3-oxoacyl-CoA + CO2 + CoA
- 3-ketoacyl-CoA synthase 15 (EC 2.3.1.199), 1 protein: a very-long-chain acyl-CoA + malonyl-CoA + H(+) = a very-long-chain 3-oxoacyl-CoA + CO2 + CoA
- 3-ketoacyl-CoA synthase 16 (EC 2.3.1.199), 1 protein: a very-long-chain acyl-CoA + malonyl-CoA + H(+) = a very-long-chain 3-oxoacyl-CoA + CO2 + CoA
- 3-ketoacyl-CoA synthase 17 (EC 2.3.1.199), 1 protein: a very-long-chain acyl-CoA + malonyl-CoA + H(+) = a very-long-chain 3-oxoacyl-CoA + CO2 + CoA
- 3-ketoacyl-CoA synthase 19 (EC 2.3.1.199), 1 protein: a very-long-chain acyl-CoA + malonyl-CoA + H(+) = a very-long-chain 3-oxoacyl-CoA + CO2 + CoA
- 3-ketoacyl-CoA synthase 2 (EC 2.3.1.199), 1 protein: a very-long-chain acyl-CoA + malonyl-CoA + H(+) = a very-long-chain 3-oxoacyl-CoA + CO2 + CoA
- 3-ketoacyl-CoA synthase 20 (EC 2.3.1.199), 1 protein: a very-long-chain acyl-CoA + malonyl-CoA + H(+) = a very-long-chain 3-oxoacyl-CoA + CO2 + CoA
- Probable 3-ketoacyl-CoA synthase 21 (EC 2.3.1.199), 1 protein: a very-long-chain acyl-CoA + malonyl-CoA + H(+) = a very-long-chain 3-oxoacyl-CoA + CO2 + CoA
- 3-ketoacyl-CoA synthase 3 (EC 2.3.1.199), 1 protein: a very-long-chain acyl-CoA + malonyl-CoA + H(+) = a very-long-chain 3-oxoacyl-CoA + CO2 + CoA
- 3-ketoacyl-CoA synthase 4 (EC 2.3.1.199), 1 protein: a very-long-chain acyl-CoA + malonyl-CoA + H(+) = a very-long-chain 3-oxoacyl-CoA + CO2 + CoA
- 3-ketoacyl-CoA synthase 5 (EC 2.3.1.199), 1 protein: a very-long-chain acyl-CoA + malonyl-CoA + H(+) = a very-long-chain 3-oxoacyl-CoA + CO2 + CoA
- 3-ketoacyl-CoA synthase 7 (EC 2.3.1.199), 1 protein: a very-long-chain acyl-CoA + malonyl-CoA + H(+) = a very-long-chain 3-oxoacyl-CoA + CO2 + CoA
- 3-ketoacyl-CoA synthase 8 (EC 2.3.1.199), 1 protein: a very-long-chain acyl-CoA + malonyl-CoA + H(+) = a very-long-chain 3-oxoacyl-CoA + CO2 + CoA
- 3-ketoacyl-CoA synthase 9 (EC 2.3.1.199), 1 protein: a very-long-chain acyl-CoA + malonyl-CoA + H(+) = a very-long-chain 3-oxoacyl-CoA + CO2 + CoA
- Acyl carrier protein 1, mitochondrial, 1 protein
- Acyl carrier protein 2, mitochondrial, 1 protein
- Acyl carrier protein 3, mitochondrial, 1 protein
- 3-hydroxyacyl-[acyl-carrier-protein] dehydratase, mitochondrial (EC 4.2.1.59), 1 protein: a (3R)-hydroxyacyl-[ACP] = a (2E)-enoyl-[ACP] + H2O; (3R)-hydroxyhexadecanoyl-[ACP] = (2E)-hexadecenoyl-[ACP] + H2O; (3R)-hydroxydecanoyl-[ACP] = (2E)-decenoyl-[ACP] + H2O
- Very-long-chain (3R)-3-hydroxyacyl-CoA dehydratase PASTICCINO 2 (EC 4.2.1.134), 1 protein: a very-long-chain (3R)-3-hydroxyacyl-CoA = a very-long-chain (2E)-enoyl-CoA + H2O
- Putative acyl carrier protein, mitochondrial, 1 protein
- Probable very-long-chain (3R)-3-hydroxyacyl-CoA dehydratase (EC 4.2.1.134), 1 protein: a very-long-chain (3R)-3-hydroxyacyl-CoA = a very-long-chain (2E)-enoyl-CoA + H2O
- Putative 3-oxoacyl-[acyl-carrier-protein] synthase, mitochondrial (EC 2.3.1.41), 1 protein: a fatty acyl-[ACP] + malonyl-[ACP] + H(+) = a 3-oxoacyl-[ACP] + holo-[ACP] + CO2; butanoyl-[ACP] + malonyl-[ACP] + H(+) = 3-oxohexanoyl-[ACP] + holo-[ACP] + CO2; hexanoyl-[ACP] + malonyl-[ACP] + H(+) = 3-oxooctanoyl-[ACP] + holo-[ACP] + CO2; octanoyl-[ACP] + malonyl-[ACP] + H(+) = 3-oxodecanoyl-[ACP] + holo-[ACP] + CO2; decanoyl-[ACP] + malonyl-[ACP] + H(+) = 3-oxododecanoyl-[ACP] + holo-[ACP] + CO2; dodecanoyl-[ACP] + malonyl-[ACP] + H(+) = 3-oxotetradecanoyl-[ACP] + holo-[ACP] + CO2; tetradecanoyl-[ACP] + malonyl-[ACP] + H(+) = 3-oxohexadecanoyl-[ACP] + holo-[ACP] + CO2
- Very-long-chain (3R)-3-hydroxyacyl-CoA dehydratase PHS1 (EC 4.2.1.134), 1 protein: a very-long-chain (3R)-3-hydroxyacyl-CoA = a very-long-chain (2E)-enoyl-CoA + H2O; (3R)-hydroxyeicosanoyl-CoA = (2E)-eicosenoyl-CoA + H2O; (3R)-hydroxydocosanoyl-CoA = (2E)-docosenoyl-CoA + H2O; (3R)-hydroxyoctadecanoyl-CoA = (2E)-octadecenoyl-CoA + H2O; (3R)-hydroxytetracosanoyl-CoA = (2E)-tetracosenoyl-CoA + H2O; (3R)-hydroxyhexacosanoyl-CoA = (2E)-hexacosenoyl-CoA + H2O; (3R)-hydroxyhexadecanoyl-CoA = (2E)-hexadecenoyl-CoA + H2O
- Enoyl-[acyl-carrier-protein] reductase [NADPH] FabL (EC 1.3.1.104), 1 protein: a 2,3-saturated acyl-[ACP] + NADP(+) = a (2E)-enoyl-[ACP] + NADPH + H(+); (2E)-butenoyl-[ACP] + NADPH + H(+) = butanoyl-[ACP] + NADP(+)
- Acyl carrier protein SF2, chloroplastic, 1 protein
- Putative 3-oxoacyl-[acyl-carrier-protein] synthase 3 (EC 2.3.1.180), 1 protein: malonyl-[ACP] + acetyl-CoA + H(+) = 3-oxobutanoyl-[ACP] + CO2 + CoA
- Beta-ketoacyl-[acyl-carrier-protein] synthase III 4 (EC 2.3.1.180), 1 protein: malonyl-[ACP] + acetyl-CoA + H(+) = 3-oxobutanoyl-[ACP] + CO2 + CoA
- Enoyl-[acyl-carrier-protein] reductase [NADH] 1 (EC 1.3.1.9, 1.3.1.44), 1 protein: a 2,3-saturated acyl-[ACP] + NAD(+) = a (2E)-enoyl-[ACP] + NADH + H(+); a 2,3-saturated acyl-CoA + NAD(+) = a (2E)-enoyl-CoA + NADH + H(+); (2E)-butenoyl-[ACP] + NADH + H(+) = butanoyl-[ACP] + NAD(+); butanoyl-CoA + NAD(+) = (2E)-butenoyl-CoA + NADH + H(+)
- 3-hydroxyacyl-[acyl-carrier-protein] dehydratase FERN, mitochondrial (EC 4.2.1.59), 1 protein: a (3R)-hydroxyacyl-[ACP] = a (2E)-enoyl-[ACP] + H2O
- Biotin carboxyl carrier protein of acetyl-CoA carboxylase, chloroplastic, 1 protein
- sn-2 palmitoyl-lipid 9-desaturase (EC 1.14.19.27), 1 protein: a 1-acyl-2-hexadecanoyl-glycerolipid + 2 reduced [2Fe-2S]-[ferredoxin] + O2 + 2 H(+) = a 1-acyl-2-[(9Z)-hexadecenoyl]-glycerolipid + 2 oxidized [2Fe-2S]-[ferredoxin] + 2 H2O
- Estradiol 17-beta-dehydrogenase 8 (EC 1.1.1.62, 1.1.1.-, 1.1.1.239), 1 protein: 17beta-estradiol + NAD(+) = estrone + NADH + H(+); 17beta-estradiol + NADP(+) = estrone + NADPH + H(+); testosterone + NAD(+) = androst-4-ene-3,17-dione + NADH + H(+)
- Probable very-long-chain enoyl-CoA reductase art-1 (EC 1.3.1.93), 1 protein: a very-long-chain 2,3-saturated fatty acyl-CoA + NADP(+) = a very-long-chain (2E)-enoyl-CoA + NADPH + H(+)
- 2-oxoisovalerate dehydrogenase subunit alpha, mitochondrial (EC 1.2.4.4), 1 protein: N(6)-[(R)-lipoyl]-L-lysyl-[protein] + 3-methyl-2-oxobutanoate + H(+) = N(6)-[(R)-S(8)-2-methylpropanoyldihydrolipoyl]-L-lysyl-[protein] + CO2
- Long chain fatty acid elongase 1 (EC 2.3.1.-), 1 protein: (6Z,9Z,12Z)-octadecatrienoyl-CoA + malonyl-CoA + H(+) = 3-oxo-(8Z,11Z,14Z)-eicosatrienoyl-CoA + CO2 + CoA; (6Z,9Z,12Z,15Z)-octadecatetraenoyl-CoA + malonyl-CoA + H(+) = 3-oxo-(8Z,11Z,14Z,17Z)-eicosatetraenoyl-CoA + CO2 + CoA; (9Z)-hexadecenoyl-CoA + malonyl-CoA + H(+) = 3-oxo-(11Z)-octadecenoyl-CoA + CO2 + CoA
- Long chain fatty acid elongase 2 (EC 2.3.1.-), 1 protein: hexadecanoyl-CoA + malonyl-CoA + H(+) = 3-oxooctadecanoyl-CoA + CO2 + CoA
- Putative fatty acid elongase 3 (EC 2.3.1.199), 1 protein: a very-long-chain acyl-CoA + malonyl-CoA + H(+) = a very-long-chain 3-oxoacyl-CoA + CO2 + CoA
- Putative fatty acid elongase 4 (EC 2.3.1.199), 1 protein: a very-long-chain acyl-CoA + malonyl-CoA + H(+) = a very-long-chain 3-oxoacyl-CoA + CO2 + CoA
- Long chain fatty acid elongase 5 (EC 2.3.1.-), 1 protein: 11-methyldodecanoyl-CoA + malonyl-CoA + H(+) = 3-oxoisopentadecanoyl-CoA + CO2 + CoA; isopentadecanoyl-CoA + malonyl-CoA + H(+) = 3-oxoisoheptadecanoyl-CoA + CO2 + CoA
- Long chain fatty acid elongase 6 (EC 2.3.1.-), 1 protein: isopentadecanoyl-CoA + malonyl-CoA + H(+) = 3-oxoisoheptadecanoyl-CoA + CO2 + CoA
- Very-long-chain (3R)-3-hydroxyacyl-CoA dehydratase hpo-8 (EC 4.2.1.134), 1 protein: a very-long-chain (3R)-3-hydroxyacyl-CoA = a very-long-chain (2E)-enoyl-CoA + H2O
- Very-long-chain 3-oxooacyl-coA reductase let-767 (EC 1.1.1.330, 1.1.1.-), 1 protein: a very-long-chain (3R)-3-hydroxyacyl-CoA + NADP(+) = a very-long-chain 3-oxoacyl-CoA + NADPH + H(+); (omega-1)-methyl-(3R)-hydroxy-fatty acyl-CoA + NADP(+) = (omega-1)-methyl-3-oxo-fatty acyl-CoA + NADPH + H(+); a 17beta-hydroxy steroid + NADP(+) = a 17-oxo steroid + NADPH + H(+)
- Fatty acid elongase 4 (EC 2.3.1.-), 1 protein: (5Z,8Z,11Z,14Z)-eicosatetraenoyl-CoA + malonyl-CoA + H(+) = (7Z,10Z,13Z,16Z)-3-oxodocosatetraenoyl-CoA + CO2 + CoA
- Putative enoyl-CoA reductase (EC 1.3.1.-), 1 protein
- Probable malonyl-CoA-acyl carrier protein transacylase, mitochondrial (EC 2.3.1.39), 1 protein: holo-[ACP] + malonyl-CoA = malonyl-[ACP] + CoA
- Very long chain fatty acid elongase F (EC 2.3.1.199), 1 protein: a very-long-chain acyl-CoA + malonyl-CoA + H(+) = a very-long-chain 3-oxoacyl-CoA + CO2 + CoA
- Beta-ketoacyl-[acyl-carrier-protein] synthase III A, chloroplastic (EC 2.3.1.180), 1 protein: malonyl-[ACP] + acetyl-CoA + H(+) = 3-oxobutanoyl-[ACP] + CO2 + CoA
- Beta-ketoacyl-[acyl-carrier-protein] synthase III B, chloroplastic (EC 2.3.1.180), 1 protein: malonyl-[ACP] + acetyl-CoA + H(+) = 3-oxobutanoyl-[ACP] + CO2 + CoA
- Enoyl-[acyl-carrier-protein] reductase [NADH] 1, chloroplastic (EC 1.3.1.9), 1 protein: a 2,3-saturated acyl-[ACP] + NAD(+) = a (2E)-enoyl-[ACP] + NADH + H(+)
- Enoyl-[acyl-carrier-protein] reductase [NADH] 2, chloroplastic (EC 1.3.1.9), 1 protein: a 2,3-saturated acyl-[ACP] + NAD(+) = a (2E)-enoyl-[ACP] + NADH + H(+)
- Very-long-chain (3R)-3-hydroxyacyl-CoA dehydratase PASTICCINO 2A (EC 4.2.1.134), 1 protein: a very-long-chain (3R)-3-hydroxyacyl-CoA = a very-long-chain (2E)-enoyl-CoA + H2O
- Very-long-chain (3R)-3-hydroxyacyl-CoA dehydratase PASTICCINO 2B (EC 4.2.1.134), 1 protein: a very-long-chain (3R)-3-hydroxyacyl-CoA = a very-long-chain (2E)-enoyl-CoA + H2O
- Enoyl-[acyl-carrier-protein] reductase [NADH] FabV (EC 1.3.1.9), 1 protein: a 2,3-saturated acyl-[ACP] + NAD(+) = a (2E)-enoyl-[ACP] + NADH + H(+)
- Very-long-chain 3-oxooacyl-coA reductase let-767 (EC 1.1.1.330), 1 protein: a very-long-chain (3R)-3-hydroxyacyl-CoA + NADP(+) = a very-long-chain 3-oxoacyl-CoA + NADPH + H(+)
- Polyunsaturated fatty acid synthase subunit A (EC 2.3.1.-), 1 protein
- Polyunsaturated fatty acid synthase subunit B (EC 2.3.1.-), 1 protein
- Polyunsaturated fatty acid synthase subunit C (EC 4.2.1.-), 1 protein
- Phosphopantetheinyl transferase (EC 2.7.8.7), 1 protein: apo-[ACP] + CoA = holo-[ACP] + adenosine 3',5'-bisphosphate + H(+)
